MNXR158980: L-IDITOL-2-DEHYDROGENASE-RXN

Reaction: L-iditol + NAD(+) = NADH + L Sorbose
Not balanced or not checked.
Compounds:
- L-iditol (MNXM1093230; biggM:idt)
- NAD(+) (MNXM8; chebi:57540), C21H26N7O14P2, charge -1, SMILES NC(=O)C1=CC=C[N+]([C@@H]2O[C@H](COP(=O)([O-])OP(=O)([O-])OC[C@H]3O[C@@H](N4C=NC5=C4N=CN=C5N)[C@H](O)[C@@H]3O)[C@@H](O)[C@H]2O)=C1
- NADH (MNXM10; chebi:57945), C21H27N7O14P2, charge -2, SMILES NC(=O)C1=CN([C@@H]2O[C@H](COP(=O)([O-])OP(=O)([O-])OC[C@H]3O[C@@H](N4C=NC5=C4N=CN=C5N)[C@H](O)[C@@H]3O)[C@@H](O)[C@H]2O)C=CC1
- L Sorbose (MNXM729619; biggM:srb__L)

The same reaction in each source database:
- BiGG IDTDH (L-IDITOL-2-DEHYDROGENASE-RXN): Nicotinamide adenine dinucleotide + L-iditol = H+ + Nicotinamide adenine dinucleotide - reduced + L Sorbose C6H12O6
